Curated chemical-gene interactions, Comparative Toxicogenomics Database
Organism: organism not stated

The compound results in decreased activity of protein:
- MAPK7 (PMID 22008504)

Compound: BIX 02188 (MeSH C533206)
